N-(2-chloro-4-pyridyl)-N'-phenylurea
Rattus norvegicus, Comparative Toxicogenomics Database, MeSH C116093

N-(2-chloro-4-pyridyl)-N'-phenylurea results in increased expression of mRNA:
- Esr1 (PMID 32998050)

Effects on cell and tissue processes:
- N-(2-chloro-4-pyridyl)-N'-phenylurea affects creatinine metabolic process, in Serum (PMID 32998050)
- [N-(2-chloro-4-pyridyl)-N'-phenylurea affects creatinine metabolic process] which results in increased abundance of Creatinine, in Serum (PMID 32998050)
- N-(2-chloro-4-pyridyl)-N'-phenylurea affects development of primary female sexual characteristics, in Vagina (PMID 32998050)
- N-(2-chloro-4-pyridyl)-N'-phenylurea affects estrogen metabolic process, in Blood (PMID 32998050)
- [N-(2-chloro-4-pyridyl)-N'-phenylurea affects estrogen metabolic process] which results in increased abundance of Estradiol, in Blood (PMID 32998050)
- N-(2-chloro-4-pyridyl)-N'-phenylurea affects estrous cycle (PMID 32998050)
- N-(2-chloro-4-pyridyl)-N'-phenylurea affects glucose metabolic process, in Serum (PMID 32998050)
- [N-(2-chloro-4-pyridyl)-N'-phenylurea affects glucose metabolic process] which results in increased abundance of Glucose, in Serum (PMID 32998050)
- N-(2-chloro-4-pyridyl)-N'-phenylurea affects uterus development, in Endometrium (PMID 32998050)
- N-(2-chloro-4-pyridyl)-N'-phenylurea affects vagina development, in Vagina (PMID 32998050)
